Causal activity model. Organism: Danio rerio.

1. activity of mipa [mutant phenotype: PMID 33724295]
   is causally upstream of or within maintenance of lens transparency [mutant phenotype: PMID 33724295]
2. activity of mipb [mutant phenotype: PMID 33724295]
   is causally upstream of or within maintenance of lens transparency [mutant phenotype: PMID 33724295]
Other statements:
- maintenance of lens transparency
- mipa
- mipb
- molecular_function

Gene products: mipa, mipb

Model: Maintenance of lens transparency enabled by mipa and mipb Drer